# NrdR regulon

Organism: Thermoanaerobacter tengcongensis MB4
Source: RegPrecise 3
Regulator type: Transcription factor
Regulation mode: repressor
Size: 3 genes in 2 operons
Method: comparative genomics reconstruction; positions are relative to the first gene's start codon

Regulated operons:
- nrdJ. Sites: ACACAACAAAATGTAT at -171 (score 4.4); ATACAAAATATTGTGT at -139 (score 5.5). Genes: nrdJ (TTE2336): Ribonucleotide reductase of class II (coenzyme B12-dependent) (EC 1.17.4.1).
- nrdD-nrdG2. Sites: ATACTAAATATTGAGG at -88 (score 4.8); CTACTATATTTTGTGT at -57 (score 5.3). Genes: nrdD (TTE1850): Ribonucleotide reductase of class III (anaerobic), large subunit (EC 1.17.4.2); nrdG2 (TTE1849): Ribonucleotide reductase of class III (anaerobic), activating protein (EC 1.97.1.4).

Biological process: Deoxyribonucleotide biosynthesis
Effector: Deoxyribonucleotides
Regulator family: NrdR
Regulator locus tag: TTE1634
Regulog: NrdR - Thermoanaerobacterales
